Reactions of EC class 1.14.20 outside named pathways (BKMS-react)

- anthocyanidin synthase (EC 1.14.20.4): a (2R,3S,4S)-leucoanthocyanidin + 2-oxoglutarate + O2 = an anthocyanidin + succinate + CO2 + 2 H2O
   note: natural substrates
   ids: MetaCyc RXN-18385; BRENDA BR29135,BS451380
- flavone synthase I (EC 1.14.20.5): a flavanone + 2-oxoglutarate + O2 = a flavone + succinate + CO2 + H2O
   note: natural substrates
   ids: KEGG R07367; MetaCyc RXN-8000; BRENDA BR48491
- hapalindole-type alkaloid chlorinase (EC 1.14.20.14): hapalindole U + 2-oxoglutarate + O2 + chloride = hapalindole G + succinate + CO2 + H2O
   note: natural substrates
   ids: MetaCyc RXN-19285; BRENDA BR52471
- L-threonyl-[L-threonyl-carrier protein] 4-chlorinase (EC 1.14.20.15): L-Threonyl-[L-threonyl-carrier protein] + 2-Oxoglutarate + Oxygen + Cl- <=> 4-Chloro-L-threonyl-[L-threonyl-carrier protein] + Succinate + CO2 + H2O
   note: natural substrates, protein
   ids: MetaCyc RXN-19538; BRENDA BR52473
- flavonol synthase (EC 1.14.20.6): (2R)-naringenin + 2-oxoglutarate + dioxygen = (-)-dihydrokaempferol + succinate + CO2
   note: natural substrates
   ids: MetaCyc RXN-14981; BRENDA BS371248
- 2-oxoglutarate/L-arginine monooxygenase/decarboxylase (succinate-forming) (EC 1.14.20.7): 2-oxoglutarate + dioxygen + L-arginine + H+ = ethene + CO2 + succinate + guanidinium + (S)-1-pyrroline-5-carboxylate + H2O
   note: This is an overall reaction catalyzed by the enzyme |FRAME: MONOMER-16773|. The enzyme catalyzes two simultaneous reactions. In one reaction 2-oxoglutarate is dioxygenated to form one molecule of ethylene and three molecules of carbon dioxide. In the other reaction both 2-oxoglutarate and |FRAME: ARG| are mono-oxygenated to yield |FRAME: SUC| plus |FRAME: CARBON-DIOXIDE| and |FRAME: CPD-13518|, respectively. The latter is further transformed to |FRAME: CPD0-1470| and |FRAME: L-DELTA1-PYRROLINE_5-CARBOXYLATE|.; natural substrates
   ids: MetaCyc RXN-12535; BRENDA BS440097
- hapalindole-type alkaloid chlorinase (EC 1.14.20.14): 12-epi-hapalindole C + 2-oxoglutarate + O2 + chloride = 12-epi-hapalindole E + succinate + CO2 + H2O
   note: natural substrates
   ids: MetaCyc RXN-19284; BRENDA BS444130
- hapalindole-type alkaloid chlorinase (EC 1.14.20.14): ambiguine C + 2-oxoglutarate + O2 + chloride = ambiguine B + succinate + CO2 + H2O
   note: natural substrates
   ids: MetaCyc RXN-19287; BRENDA BS444905
- hapalindole-type alkaloid chlorinase (EC 1.14.20.14): ambiguine H + 2-oxoglutarate + O2 + chloride = ambiguine A + succinate + CO2 + H2O
   note: natural substrates
   ids: MetaCyc RXN-19286; BRENDA BS444906
- hapalindole-type alkaloid chlorinase (EC 1.14.20.14): ambiguine I + 2-oxoglutarate + O2 + chloride = ambiguine E + succinate + CO2 + H2O
   note: natural substrates
   ids: MetaCyc RXN-19289; BRENDA BS444907
- hapalindole-type alkaloid chlorinase (EC 1.14.20.14): ambiguine L + 2-oxoglutarate + O2 + chloride = ambiguine K + succinate + CO2 + H2O
   note: natural substrates
   ids: MetaCyc RXN-19288; BRENDA BS444908
- flavonol synthase (EC 1.14.20.6): a dihydroflavonol + 2-oxoglutarate + O2 = a flavonol + succinate + CO2 + H2O
   note: natural substrates
   ids: KEGG R07368; BRENDA BR48492
- 2-oxoglutarate/L-arginine monooxygenase/decarboxylase (succinate-forming) (EC 1.14.20.7): 5-hydroxy-L-arginine = guanidine + (S)-1-pyrroline-5-carboxylate + H2O
   note: natural substrates
   ids: BRENDA BR49802
- 6beta-hydroxyhyoscyamine epoxidase (EC 1.14.20.13): 6,7-dehydrohyoscyamine + 2-oxoglutarate + O2 = scopolamine + succinate + CO2
   note: natural substrates
   ids: SABIO-RK 12774; BRENDA BS288761
- anthocyanidin synthase (EC 1.14.20.4): Leucocyanidin + 2-Oxoglutarate + Oxygen <=> cis-Dihydroquercetin + Succinate + CO2 + H2O
   note: natural substrates
   ids: KEGG R07366
-  (EC 1.14.20): OA-6129 A + 2-Oxoglutarate + Oxygen <=> OA-6129 B2 + Succinate + CO2
   note: natural substrates
   ids: 
-  (EC 1.14.20): 2,3-Dihydrothienamycin + 2-Oxoglutarate + Oxygen <=> Thienamycin + Succinate + CO2 + H2O
   note: natural substrates
   ids: 
-  (EC 1.14.20): Epithienamycin F + 2-Oxoglutarate + Oxygen <=> Epithienamycin E + Succinate + CO2 + H2O
   note: natural substrates
   ids: 
-  (EC 1.14.20): Epithienamycin E + 2-Oxoglutarate + Oxygen <=> MM 4550 + Succinate + CO2
   note: natural substrates
   ids: 
-  (EC 1.14.20): L-Lysine + 2-Oxoglutarate + Oxygen + Cl- + H+ <=> 4-Chloro-L-lysine + Succinate + CO2 + H2O
   note: natural substrates
   ids: 
- flavonol synthase (EC 1.14.20.6): (2R,3R)-dihydroflavonol + 2-oxoglutarate + dioxygen = flavonol + succinate + CO2 + H2O
   note: natural substrates
   ids: MetaCyc RXN-17679
- hapalindole-type alkaloid chlorinase (EC 1.14.20.14): ambiguine J + 2-oxoglutarate + dioxygen + chloride + H+ = ambiguine D + succinate + CO2 + H2O
   note: natural substrates
   ids: MetaCyc RXN-19290
- anthocyanidin synthase (EC 1.14.20.4): (2R,3S,4S)-leucocyanidin + 2-oxoglutarate + dioxygen = (4S)-2,3-dehydro-leucocyanidin + succinate + CO2 + H2O
   note: The enzyme is involved in the pathway by which many flowering plants make anthocyanin (glycosylated anthocyandin) flower pigments.; natural substrates
   ids: MetaCyc RXN-602
- deacetoxycephalosporin-C synthase (EC 1.14.20.1): (2S,5R,6R)-3,3-dimethyl-7-oxo-6-[(thiophen-2-ylacetyl)amino]-4-thia-1-azabicyclo[3.2.0]heptane-2-carboxylic acid + 2-oxoglutarate + O2 = (6R,7R)-3-methyl-8-oxo-7-[(thiophen-2-ylacetyl)amino]-5-thia-1-azabicyclo[4.2.0]oct-2-ene-2-carboxylic acid + succinate + CO2 + H2O
   note: natural substrates
   ids: BRENDA BS402337
- deacetoxycephalosporin-C synthase (EC 1.14.20.1): penicillin G + 2-oxoglutarate + O2 = 7-phenylacetylaminocephalosporanic acid + succinate + CO2 + H2O
   note: natural substrates
   ids: BRENDA BS402825
- anthocyanidin synthase (EC 1.14.20.4): 2R,3S,4S-cis-leucoanthocyanidin + 2-oxoglutarate + O2 = cis- and trans-dihydroquercetins + succinate + CO2 + 2 H2O
   note: natural substrates, generic
   ids: BRENDA BS374983
- L-threonyl-[L-threonyl-carrier protein] 4-chlorinase (EC 1.14.20.15): L-threonyl-[L-threonyl-carrier protein SyrB1] + 2-oxoglutarate + O2 + Cl- = 4-chloro-L-threonyl-[L-threonyl-carrier protein SyrB1] + succinate + CO2 + H2O
   note: natural substrates
   ids: BRENDA BS444355
- cycloclavine dioxygenase (alternatively: multifunctional dioxygenase EasH) (EC 1.14.20.B3): an ergot alkaloid + O2 + 2-oxoglutarate = a cyclopropyl-ergot alkaloid + succinate + CO2 + H2O
   note: natural substrates
   ids: BRENDA BR53494
- preaustinoid dioxygenase (EC 1.14.20.B4): a meroterpenoid + 2-oxoglutarate + O2 = a spirolactone + succinate + CO2 + H2O
   note: natural substrates
   ids: BRENDA BR53495
- deacetoxycephalosporin-C synthase (EC 1.14.20.1): adipyl-6-aminopenicillanic acid + 2-oxoglutarate + O2 = 7-adipylaminodesacetoxycephalosporanic acid + succinate + CO2 + H2O
   note: natural substrates
   ids: BRENDA BS289423
- deacetoxycephalosporin-C synthase (EC 1.14.20.1): N-adipyl-6-aminopenicillanic acid + 2-oxoglutarate + O2 = N7-adipylaminodeacetoxycephalosporanic acid + succinate + CO2 + H2O
   note: natural substrates
   ids: BRENDA BS402771
- deacetoxycephalosporin-C synthase (EC 1.14.20.1): penicillin F + 2-oxoglutarate + O2 = 7-((3E)-hex-3-enoyl)aminocephalosporanic acid + succinate + CO2 + H2O
   note: natural substrates
   ids: BRENDA BS402824
- deacetoxycephalosporin-C synthase (EC 1.14.20.1): penicillin X + 2-oxoglutarate + O2 = 7-[(4-hydroxyphenyl)acetyl]aminocephalosporanic acid + succinate + CO2 + H2O
   note: natural substrates
   ids: BRENDA BS402827
- deacetoxycephalosporin-C synthase (EC 1.14.20.1): penicillin mX + 2-oxoglutarate + O2 = 7-[(3-hydroxyphenyl)acetyl]aminocephalosporanic acid + succinate + CO2 + H2O
   note: natural substrates
   ids: BRENDA BS402826
- deacetoxycephalosporin-C synthase (EC 1.14.20.1): butyryl-6-aminopenicillanic acid + 2-oxoglutarate + O2 = 7-butyrylaminocephalosporanic acid + succinate + CO2 + H2O
   note: natural substrates
   ids: BRENDA BS402524
- deacetoxycephalosporin-C synthase (EC 1.14.20.1): heptanoyl-6-aminopenicillanic acid + 2-oxoglutarate + O2 = 7-heptanoylaminodesacetoxycephalosporanic acid + succinate + CO2 + H2O
   note: natural substrates
   ids: BRENDA BS402686
- deacetoxycephalosporin-C synthase (EC 1.14.20.1): hexanoyl-6-aminopenicillanic acid + 2-oxoglutarate + O2 = 7-hexanoylaminodesacetoxycephalosporanic acid + succinate + CO2 + H2O
   note: natural substrates
   ids: BRENDA BS402688
- deacetoxycephalosporin-C synthase (EC 1.14.20.1): N-nonanoyl-6-aminopenicillanic acid + 2-oxoglutarate + O2 = N7-nonanoyldeacetoxycephalosporin C + succinate + CO2 + H2O
   note: natural substrates
   ids: BRENDA BS402803
- deacetoxycephalosporin-C synthase (EC 1.14.20.1): N-octanoyl-6-aminopenicillanic acid + 2-oxoglutarate + O2 = N7-octanoyldeacetoxycephalosporin C + succinate + CO2 + H2O
   note: natural substrates
   ids: BRENDA BS402806
- deacetoxycephalosporin-C synthase (EC 1.14.20.1): N-valeryl-6-aminopenicillanic acid + 2-oxoglutarate + O2 = N7-pentanoyldeacetoxycephalosporin C + succinate + CO2 + H2O
   note: natural substrates
   ids: BRENDA BS402975
- deacetoxycephalosporin-C synthase (EC 1.14.20.1): acetyl-6-aminopenicillanic acid + 2-oxoglutarate + O2 = 7-acetylaminodesacetoxycephalosporanic acid + succinate + CO2 + H2O
   note: natural substrates
   ids: BRENDA BS402398
- deacetoxycephalosporin-C synthase (EC 1.14.20.1): decanoyl-6-aminopenicillanic acid + 2-oxoglutarate + O2 = 7-decanoylaminodesacetoxycephalosporanic acid + succinate + CO2 + H2O
   note: natural substrates
   ids: BRENDA BS402594